# RALTA_A0216 regulon

Organism: Ralstonia eutropha JMP134
Source: RegPrecise 3
Regulator type: Transcription factor
Size: 1 genes in 1 operons
Method: comparative genomics reconstruction; positions are relative to the first gene's start codon

Regulated operons:
- PF11142. Site: AACTGTCAGG-(8)-CTGAACAGTT-(7)-AACTGTTCAC-(0)-AACTGTACAT at -130 (score 20.5). Genes: PF11142 (Reut_A0252): Protein of unknown function DUF2917.

Regulator family: GntR/MocR
Regulator locus tag: Reut_A0251
Regulog: RALTA_A0216 - Ralstonia
